MT1P3 (Homo sapiens): relations recorded in Comparative Toxicogenomics Database

MT1P3 is affected by Arsenic [PMID 32525701]; cadmium dichloride [PMID 26314618]; chloropicrin [PMID 26352163]; cytarabine [PMID 21198554]; temozolomide [PMID 31758290].